Organism: Shewanella sp ANA-3
Source: RegPrecise 3
Regulator type: Transcription factor
Regulation mode: repressor (activator)
Size: 65 genes in 36 operons
Method: comparative genomics reconstruction; positions are relative to the first gene's start codon

Regulated operons:
Operon feoA-feoB
  Site: AATTGAAAACTATTATCGTTA at -121 (score 5.4)
  feoA (Shewana3_2671): Ferrous iron transport protein A
  feoB (Shewana3_2670): Ferrous iron transport protein B
Operon COG3182-Sfri_2547
  Site: TATTGATAACAATTCGCATTA at -66 (score 5.5)
  COG3182 (Shewana3_2196): PepSY-associated TM helix domain-containing protein
  Sfri_2547 (Shewana3_2195): Conserved hypothetical protein
Operon Shewana3_1959
  Site: AAATGATATTGATTCTCGTTT at -32 (score 5.6)
  Shewana3_1959: Two component transcriptional regulator, Winged helix family
Operon Shewana3_2609
  Site: GACTGATAATAATTTTCATTT at -71 (score 5.6)
  Shewana3_2609: Hypothetical protein
Operon SO4423.1
  Site: CAATAAAAATCGTTATCATTT at -98 (score 5.5)
  SO4423.1 (Shewana3_0286): TonB-dependent ferric achromobactin receptor
Operon pubA-pubB-pubC-putA-putB
  Site: AAATGAGAATGATTTGCATTT at -224 (score 6.1)
  pubA (Shewana3_1510): Putrescine monooxygenase, PubA
  pubB (Shewana3_1509): N-hydroxyputrescine-succinyl CoA transferase, PubB
  pubC (Shewana3_1508): NTP-dependent putrebactin synthetase, PubC
  putA (Shewana3_1507): TonB-dependent ferric putrebactin siderophore receptor, PutA
  putB (Shewana3_1506): Ferric putrebactin reductase, PutB
Operon bfr2-bfr1
  Site: TAATGAGAATGCTTTTTATCT at -125 (score 5.4)
  bfr2 (Shewana3_0946): Bacterioferritin subunit 2
  bfr1 (Shewana3_0947): Bacterioferritin subunit 1
Operon Shewana3_0716-piuC
  Site: AAATGATAATAATTATTGATT at -107 (score 5.5)
  Shewana3_0716: TonB-dependent siderophore receptor
  piuC (Shewana3_0717): Iron-uptake factor PiuC
Operon Shewana3_2707
  Site: GATTGAAAATGATTTTCACTG at -30 (score 4.9)
  Shewana3_2707: Phosphomannomutase (EC 5.4.2.8) clustering with Aga operon
Operon Shewana3_2944
  Site: AGATGAAAATCATTATCATTC at -48 (score 5.8)
  Shewana3_2944: TonB-dependent receptor
Operon Shewana3_1485
  Site: AGTTGAGAATAATTCTCATCT at -67 (score 5.8)
  Shewana3_1485: Hypothetical inner membrane protein
Operon Shewana3_2862
  Site: AGGTGAGAATTATTCTCATCT at -81 (score 5.6)
  Shewana3_2862: TonB-dependent heme receptor
Operon bfd
  Site: ATTTGATAAGCGTTTTCATTT at -54 (score 5.3)
  bfd (Shewana3_0581): Bacterioferritin-associated ferredoxin
Operon tonB-exbB-exbD-hmuB-hmuC-hmuD
  Site: AAATGGAAATCATTATCATTT at -98 (score 6)
  tonB (Shewana3_3236): TonB mediated energy transduction system, energy transducer component, TonB
  exbB (Shewana3_3237): TonB mediated energy transduction system, inner membrane component, ExbB
  exbD (Shewana3_3238): TonB mediated energy transduction system, inner membrane component, ExbD
  hmuB (Shewana3_3239): ABC hemin transporter, periplasmic ligand-binding subunit, HmuB
  hmuC (Shewana3_3240): ABC hemin transporter, inner membrane subunit, HmuC
  hmuD (Shewana3_3241): ABC hemin transporter, ATPase subunit, HmuD
Operon Shewmr4_0304
  Site: AATTAATAACAATTCTCAATT at -194 (score 5.6)
  Shewmr4_0304 (Shewana3_0299): TonB-dependent siderophore receptor
Operon omcA
  Site: TAATGAGATTTATTCTTATTC at -64 (score 5.3)
  omcA (Shewana3_2675): Surface localized decaheme cytochrome c lipoprotein, OmcA
Operon Shewana3_4127
  Site: AAATAAAAACAATTCTTATTT at -68 (score 5.7)
  Shewana3_4127: TonB-dependent siderophore receptor
Operon mtrD-mtrE-mtrF
  Site: TAACGATAATAGTTTTCAATT at -326 (score 5.4)
  mtrD (Shewana3_2672): Periplasmic decaheme cytochrome c, MtrD
  mtrE (Shewana3_2673): Outer membrane protein, MtrE
  mtrF (Shewana3_2674): Surface localized decaheme cytochrome c lipoprotein, MtrF
Operon ftn
  Site: AAATGAAAATCATTTTTATCA at -132 (score 5.7)
  ftn (Shewana3_0132): Ferritin, Ftn
Operon Shewana3_2551
  Site: AAATGAGAATTATTGTCATCT at -99 (score 6)
  Shewana3_2551: TonB-dependent siderophore receptor
Operon hmuA-huvX-Shewana3_3233
  Site: AAATGATAATGATTTCCATTT at -171 (score 6)
  hmuA (Shewana3_3235): TonB-dependent haem/haemoglobin receptor, HmuA
  huvX (Shewana3_3234): Putative heme iron utilization protein
  Shewana3_3233: Pyridoxamine 5'-phosphate oxidase-related putative heme iron utilization protein
Operon Shewana3_4124
  Site: TAATGAGAATTGTTATCATCT at -60 (score 6)
  Shewana3_4124: Conserved hypothetical inner membrane protein
Operon Shewana3_1014-Shewana3_1015-Shewana3_1016
  Site: TGTTGATAATAAATATCATTT at -181 (score 5.6)
  Shewana3_1014: Inner membrane protein with PepSY TM helix
  Shewana3_1015: Putative exported protein
  Shewana3_1016: putative exported protein
Operon Shewana3_0445-Shewana3_0446-Shewana3_0447
  Site: TATTGCGAACTGTTCTCATCA at -152 (score 5.1)
  Shewana3_0445: Iron-regulated inner membrane protein
  Shewana3_0446: Iron-regulated inner membrane protein
  Shewana3_0447: Iron-regulated membrane protein
Operon Shewana3_0952
  Site: AAATGCAAATCGTTCTCAATG at -63 (score 5.2)
  Shewana3_0952: TonB-dependent siderophore receptor
Operon Shewana3_1861
  Site: ATTTAAGAATAATTATCATTC at -47 (score 5.2)
  Shewana3_1861: TonB-dependent receptor
Operon Shewana3_3929
  Site: TATTGAAAATTATTATCATTT at -49 (score 6.1)
  Shewana3_3929: TonB-dependent receptor
Operon viuA
  Site: AAATGATATTGGTTATCATCT at -99 (score 5.8)
  viuA (Shewana3_3923): TonB-dependent receptor
Operon fbpA-fbpB-fbpC
  Site: AACTGATAACTATTATCATTA at -76 (score 5.7)
  fbpA (Shewana3_3517): ABC iron(III) transporter, periplasmic ligand-binding subunit, FbpA
  fbpB (Shewana3_3516): ABC iron(III) transporter, inner membrane subunit, FbpB
  fbpC (Shewana3_3515): ABC iron(III) transporter, ATPase subunit, FbpC
Operon Sama_2655-Sama_2656-Sama_2657-Sama_2658
  Site: TAATGATAATGATTTGCGTTG at -84 (score 4.9)
  Sama_2655 (Shewana3_0919): Conserved hypothetical protein
  Sama_2656 (Shewana3_0920): FMN-binding domain protein
  Sama_2657 (Shewana3_0921): ApbE family protein, putative
  Sama_2658 (Shewana3_0922): Hypothetical protein
Operon Shewana3_1178-yceI
  Site: TTATGATAATGACTATTATTT at -59 (score 5)
  Shewana3_1178: Cytochrome B561
  yceI (Shewana3_1179): Protein yceI precursor
Operon Shewana3_1202
  Site: AAATGATAATGATTATCACTT at -44 (score 6.1)
  Shewana3_1202: Hypothetical inner membrane protein
Operon Shewana3_4052
  Site: AAATCGAATCCATTCTCATTA at -86 (score 4.8)
  Shewana3_4052: Hypothetical outer membrane protein
Operon Shewana3_2237
  Site: AAATGCGAATAATTAGCGATT at -44 (score 5)
  Shewana3_2237: Signalling protein with EAL domain
Operon Shewana3_1149-Shewana3_1148-Shewana3_1147
  Site: AAATGATATTGTTTATCATTT at -177 (score 5.7)
  Shewana3_1149: Conserved hypothetical protein
  Shewana3_1148: Iron-regulated membrane protein
  Shewana3_1147: Conserved hypothetical inner membrane protein
Operon Shewana3_1514
  Site: GAATGATAATAATTGTCATTT at -177 (score 5.8)
  Shewana3_1514: Periplasmic esterase

Regulon: Fur regulon
Biological process: Iron homeostasis
Effector: Iron ion, (Fe2+)
Regulator family: FUR
Regulator locus tag: Shewana3_1716
Regulog: Fur - Shewanellaceae
